Curated chemical-gene interactions, Comparative Toxicogenomics Database
Organism: Mus musculus

The compound results in decreased expression of mRNA:
- G6pc1, Pck1 (PMID 19694723)

The compound results in increased phosphorylation of protein:
- Gsk3b (PMID 19694723)

Compound: 3-((4-chlorobenzyl)oxy)-N-((1S)-1-phenylethyl)-2-thiophenecarboxamide (MeSH C546412)
